MEX3C (Homo sapiens): relations recorded in Comparative Toxicogenomics Database
This database curates links between chemicals and genes. Its gene-to-gene pairs are inferred by rule, often only because both genes are linked to the same chemical, so the cited papers may not show a direct effect.

MEX3C is affected by (-)-epigallocatechin 3-gallate [PMID 22079256]; Arsenic [PMID 18414638]; CGP 52608 [PMID 28238834]; FR900359 [PMID 37730182]; Lactic Acid [PMID 30851411]; N(alpha)-methyl-L-tryptophan [PMID 31054353]; acrylamide [PMID 32763439]; aflatoxin B1 [PMID 27153756]; benzo[a]pyrene diol epoxide I [PMID 20018196]; cadmium atom [PMID 35301059]; caffeine [PMID 35688186]; cisplatin [PMID 27594783]; copper(II) sulfate [PMID 19549813]; cyclosporin A [PMID 20106945]; hydrogen peroxide [PMID 21179406]; leflunomide [PMID 28988120]; paracetamol [PMID 29067470]; phenobarbital [PMID 19159669]; potassium chromate [PMID 22079256]; ribonucleotide; silicon dioxide [PMID 23806026]; sodium arsenite [PMID 17879257, 34032870]; sunitinib [PMID 31533062]; urethane [PMID 28818685]; valproic acid [PMID 25979313, 29154799].
MEX3C is affected by zoledronic acid [PMID 20977926].
MEX3C is in a complex with RORA.